KEGG map of Glycolysis and Gluconeogenesis (map00010) pathway, rendered by Pathview ()
Flooding Responses on Grapevine: A Physiological, Transcriptional, and Metabolic Perspective. Benedetto Ruperti, et al. Front Plant Sci. 2019;10:339. PMC6443911, F3

KEGG map of Glycolysis and Gluconeogenesis (map00010) pathway, rendered by Pathview (). Each box is divided in three sub-boxes and represents a specific enzymatic step with the relative expression of the corresponding genes in Flooded versus Control roots, calculated as log2-ratio at T1, T2, and T6 (from left to right).
